Organism: Homo sapiens

Receptors in cell-cell communication lists:
1. CD81 (CD81 antigen): listed by Cellinker (via LIANA)

Ligand: CD19
Protein name: B-lymphocyte antigen CD19